Pathway: isopentenyl diphosphate biosynthesis via DXP pathway
Organism: Limosilactobacillus fermentum (strain NBRC 3956 / LMG 18251) (Lactobacillus fermentum)

Class: Isoprenoid biosynthesis

Sub-pathway: isopentenyl diphosphate from 1-deoxy-D-xylulose 5-phosphate
Step 3 of 6: 4-diphosphocytidyl-2-C-methyl-D-erythritol kinase, gene ispE (LAF_0190), UniProt B2GFD7, EC 2.7.1.148
  4-CDP-2-C-methyl-D-erythritol + ATP = 4-CDP-2-C-methyl-D-erythritol 2-phosphate + ADP + H(+) [RHEA:18437]
  Evidence for the pathway: by sequence model
